Fam13b mouse PMID:38094680
Organism: Mus musculus
Type: Gene Ontology causal activity model

Activities:
1. activity of Fam13b [mutant phenotype: PMID 38094680]
   is causally upstream of or within sodium ion homeostasis [mutant phenotype: PMID 38094680]

2. activity of Fam13b [mutant phenotype: PMID 38094680]
   is causally upstream of or within heart contraction [mutant phenotype: PMID 38094680]

3. activity of Fam13b [mutant phenotype: PMID 38094680]
   is causally upstream of or within calcium ion homeostasis [mutant phenotype: PMID 38094680]

4. activity of Fam13b [mutant phenotype: PMID 38094680]
   is causally upstream of or within regulation of voltage-gated sodium channel activity [mutant phenotype: PMID 38094680]

Gene products: Fam13b